Pathway figure: Schematic diagram of glyoxalase pathway
Paper: Genome-Wide Identification of Glyoxalase Genes in Medicago truncatula and Their Expression Profiling in Response to Various Developmental and Environmental Stimuli. Ajit Ghosh. Front Plant Sci. 2017;8:836. PMC5452422, FIGURE 1
Automatic matches of the figure's words to Homo sapiens gene names (unchecked): SIGLEC12

Caption: Schematic diagram of glyoxalase pathway. Conversion of MG into D-lactate could be performed in two different ways. First one, conventional glyoxalase pathway consists of two enzymes, GLYI and GLYII with an intermediate product of S-D-lactoylglutathione (SLG). The second and unique one is glyoxalase III (GLYIII) in a single step without the help of any cofactor.
